Runx3 (MGI:MGI:102672)
Organism: Mus musculus
Type: Gene Ontology causal activity model

Annotated activities:
- Runx3 has DNA binding [direct assay: PMID 12807883]
- Runx3 has SMAD binding [sequence orthology: PMID 17555522]
- Runx3 has histone deacetylase binding [sequence orthology: PMID 17555522]
- Runx3 acts causally upstream of or within chondrocyte differentiation [genetic interaction: PMID 22916278]
- Runx3 acts causally upstream of or within positive regulation of transcription by RNA polymerase II [sequence orthology: PMID 17555522]
- Runx3 acts causally upstream of or within hair follicle morphogenesis [mutant phenotype: PMID 15937937]
- Runx3 acts causally upstream of or within type II interferon production [direct assay: PMID 20399120]
- Runx3 acts causally upstream of or within cell maturation (results in maturation of chondrocyte) [genetic interaction: PMID 15107406]
- Runx3 acts causally upstream of or within positive regulation of extrinsic apoptotic signaling pathway [mutant phenotype: PMID 11955451]
- Runx3 acts causally upstream of or within axon guidance (occurs in dorsal root ganglion) [mutant phenotype: PMID 12352981]
- Runx3 acts causally upstream of or within neuron projection development (occurs in dorsal root ganglion; occurs in neuron) [mutant phenotype: PMID 12352981]
- Runx3 acts causally upstream of or within axon guidance (occurs in skeletal musculature) [mutant phenotype: PMID 12352981]
- Runx3 has protein binding; input Gata3 [physical interaction: PMID 20399120]
Other statements:
- Runx3 (located in nucleus (part of leukocyte; part of alimentary system)) [direct assay: PMID 15514019]
- Runx3 (located in nucleus) [sequence orthology: PMID 17555522]